MNXR194222: reaction in the MetaNetX namespace

Reaction: an N-(fatty acyl)-L-tyrosine (MNXM1133204) + H2O (WATER) = a fatty acid (MNXM1371144) + L-tyrosine (MNXM76)
Not balanced or not checked.
Compounds:
- an N-(fatty acyl)-L-tyrosine (MNXM1133204; chebi:149739), C10H9NO4*, charge -1, SMILES [*]C(=O)N[C@@H](CC1=CC=C(O)C=C1)C(=O)[O-]
- H2O (WATER; mnx:WATER), H2O, charge 0, SMILES [H]O[H]
- a fatty acid (MNXM1371144; chebi:28868), CO2*, charge -1, SMILES [*]C(=O)[O-]
- L-tyrosine (MNXM76; chebi:58315), C9H11NO3, charge 0, SMILES [NH3+][C@@H](CC1=CC=C(O)C=C1)C(=O)[O-]

The same reaction in each source database:
- Rhea 64188: an N-(fatty acyl)-L-tyrosine + H2O = L-tyrosine + a fatty acid
